mhpF (Propanal dehydrogenase (CoA-propanoylating), P9WQH3), Mycobacterium tuberculosis H37Rv
============================================================

Lipid metabolism enzyme curated in SwissLipids (SLP:000001172). Curated reactions: 2.

- acetaldehyde + NAD+ + CoA => acetyl-CoA + H+ + NADH [RHEA:23289]
- propanal + NAD+ + CoA => NADH + propionyl-CoA + H+ [RHEA:36028]